Pathway figure: Steroid biosynthetic pathway that leads to the synthesis of estrogens in peripheral and/or breast tumor tissues
Paper: Steroidogenic Acute Regulatory Protein in Breast Cancer: Mechanistic Insights into Pathogenesis and Therapeutics. Arpita Marick, et al. Int J Mol Sci. 2026 Apr;27(7). PMC13073001, F1

Caption: The steroid biosynthetic pathway that leads to the synthesis of estrogens in peripheral and/or breast tumor tissues. Cholesterol is transported into the IMM by the StAR protein, in which CYP11A1 converts cholesterol to pregnenolone, which is further processed through enzymatic steps to produce androstenedione. Aromatase is the key enzyme in estrogen biosynthesis, facilitating the conversion of androgens to estrogen/E2
